One subsystem of Curated model of A. baumannii AYE (BioModels MODEL2406250007), a genome-scale metabolic model of Acinetobacter baumannii AYE: 41 reactions and 28 genes.

1. 5'-nucleotidase (AMP), EC 3.1.3.5
   AMP + H2O → Adenosine + Phosphate  (cytosol)
   Genes: ABAYE_RS05690 or ABAYE_RS09695

2. Adenosine deaminase, EC 3.5.4.4
   Adenosine + H2O + H+ → Inosine + Ammonium  (cytosol)
   Genes: ABAYE_RS13035 or ABAYE_RS15440

3. Nucleoside-diphosphate kinase (ATP:GDP), EC 2.7.4.6
   ATP + GDP ⇌ ADP + GTP  (cytosol)
   Genes: ABAYE_RS16260

4. Nucleoside diphosphate kinase  ATPIDP, EC 2.7.4.6
   ATP + IDP ⇌ ADP + ITP  (cytosol)
   Genes: ABAYE_RS16260

5. Nucleoside triphosphate pyrophosphorylase (itp), EC 3.6.1.8, 3.6.1.-, 3.6.1.9
   H2O + ITP → H+ + IMP + Diphosphate  (cytosol)
   Genes: ABAYE_RS15855

6. 5'-nucleotidase (IMP), EC 3.1.3.5, 3.1.3.99
   H2O + IMP → Inosine + Phosphate  (cytosol)
   Genes: ABAYE_RS05690 or ABAYE_RS09695

7. Nucleoside-diphosphate kinase (ATP dIDP), EC 2.7.4.6
   ATP + DIDP; 2'-deoxyinosine-5'-diphosphate(3-) ⇌ ADP + DITP(4-)  (cytosol)
   Genes: ABAYE_RS16260

8. Nucleoside triphosphate pyrophosphorylase (ditp), EC 3.6.1.66, 3.6.1.-
   DITP(4-) + H2O → DIMP C10H12N4O7P + H+ + Diphosphate  (cytosol)
   Genes: ABAYE_RS15855

9. GTP diphosphokinase, EC 2.7.6.5
   ATP + GTP → AMP + Guanosine 3'-diphosphate 5'-triphosphate + H+  (cytosol)
   Genes: ABAYE_RS15865

10. Guanosine-3',5'-bis(diphosphate) 3'-diphosphatase, EC 3.1.7.2
   H2O + Guanosine 3',5'-bis(diphosphate) ⇌ GDP + Diphosphate  (cytosol)
   Genes: ABAYE_RS02080

11. Deoxyadenylate kinase, EC 2.7.4.11, 2.7.4.13, 2.7.4.3
   ATP + DAMP ⇌ ADP + DADP  (cytosol)
   Genes: ABAYE_RS13825

12. Guanylate kinase  GMPdATP, EC 2.7.4.8
   DATP + GMP ⇌ DADP + GDP  (cytosol)
   Genes: ABAYE_RS02090

13. Nucleoside-diphosphate kinase (ATP:dADP), EC 2.7.4.6
   ATP + DADP ⇌ ADP + DATP  (cytosol)
   Genes: ABAYE_RS16260

14. Adenylate kinase, EC 2.7.4.3
   AMP + ATP ⇌ 2 ADP  (cytosol)
   Genes: ABAYE_RS13825

15. ADPribose diphosphatase, EC 3.6.1.13
   ADPribose + H2O → AMP + 2 H+ + Alpha-D-Ribose 5-phosphate  (cytosol)
   Genes: ABAYE_RS17510

16. Phosphoribosylpyrophosphate synthetase, EC 2.7.6.1
   ATP + Alpha-D-Ribose 5-phosphate ⇌ AMP + H+ + 5-Phospho-alpha-D-ribose 1-diphosphate  (cytosol)
   Genes: ABAYE_RS09245 or ABAYE_RS14860

17. Hypoxanthine phosphoribosyltransferase (Hypoxanthine), EC 2.4.2.8
   Hypoxanthine + 5-Phospho-alpha-D-ribose 1-diphosphate → IMP + Diphosphate  (cytosol)
   Genes: ABAYE_RS19265

18. Xanthine phosphoribosyltransferase, EC 2.4.2.8, 2.4.2.22
   5-Phospho-alpha-D-ribose 1-diphosphate + Xanthine → Diphosphate + Xanthosine 5'-phosphate  (cytosol)
   Genes: ABAYE_RS19265

19. 5'-nucleotidase (XMP), EC 3.1.3.5
   H2O + Xanthosine 5'-phosphate → Phosphate + Xanthosine  (cytosol)
   Genes: ABAYE_RS05690 or ABAYE_RS09695

20. Adenine phosphoribosyltransferase, EC 2.4.2.8, 2.4.2.7
   Adenine + 5-Phospho-alpha-D-ribose 1-diphosphate ⇌ AMP + Diphosphate  (cytosol)
   Genes: ABAYE_RS19265

21. Ap4A hydrolase, EC 3.6.1.41
   P1,P4-Bis(5'-adenosyl) tetraphosphate + H2O → 2 ADP + 2 H+  (cytosol)
   Genes: ABAYE_RS03000

22. Ribonucleoside-diphosphate reductase (GDP), EC 1.17.4.1
   GDP + Reduced thioredoxin → DGDP + H2O + Oxidized thioredoxin  (cytosol)
   Genes: ABAYE_RS15285 and ABAYE_RS15295

23. Deoxyguanylate kinase (dGMP:ATP), EC 2.7.4.13, 2.7.4.12, 2.7.4.8
   ATP + DGMP ⇌ ADP + DGDP  (cytosol)
   Genes: ABAYE_RS02090

24. Nucleoside-diphosphate kinase (ATP:dGDP), EC 2.7.4.6
   ATP + DGDP ⇌ ADP + DGTP  (cytosol)
   Genes: ABAYE_RS16260

25. Nucleoside triphosphate tripolyhydrolase, EC 3.1.5.1
   DGTP + H2O → Deoxyguanosine + Inorganic triphosphate  (cytosol)
   Genes: ABAYE_RS05060

26. 5'-nucleotidase (dGMP), EC 3.1.3.5, 3.1.3.89
   DGMP + H2O ⇌ Deoxyguanosine + Phosphate  (cytosol)
   Genes: ABAYE_RS05690 or ABAYE_RS09695

27. Nucleoside triphosphate pyrophosphorylase (dgtp), EC 3.6.1.-, 3.6.1.19, 3.6.1.9
   DGTP + H2O → DGMP + H+ + Diphosphate  (cytosol)
   Genes: ABAYE_RS15855

28. Ribonucleoside-diphosphate reductase (ADP), EC 1.17.4.1
   ADP + Reduced thioredoxin → DADP + H2O + Oxidized thioredoxin  (cytosol)
   Genes: ABAYE_RS15285 and ABAYE_RS15295

29. Polyphosphate phosphohydrolase
   Guanosine 3,5-bis(diphosphate) + H+ + Phosphate → Guanosine 3'-diphosphate 5'-triphosphate + H2O  (cytosol)
   Genes: ABAYE_RS15730

30. Hypoxanthine dehydrogenase, EC 1.17.1.4
   H2O + Hypoxanthine + NAD+ ⇌ H+ + NADH + Xanthine  (cytosol)
   Genes: ABAYE_RS06010 and ABAYE_RS06015

31. Xanthine dehydrogenase, EC 1.17.1.4
   H2O + NAD+ + Xanthine ⇌ H+ + NADH + Urate  (cytosol)
   Genes: ABAYE_RS06010 and ABAYE_RS06015

32. Guanine deaminase, EC 3.5.4.3
   Guanine + H2O + H+ ⇌ Ammonium + Xanthine  (cytosol)
   Genes: ABAYE_RS12080 or ABAYE_RS19255

33. Nucleoside triphosphate pyrophosphorylase (gtp), EC 3.6.1.8, 3.6.1.-, 3.6.1.9
   GTP + H2O → GMP + H+ + Diphosphate  (cytosol)
   Genes: ABAYE_RS15855

34. 5'-nucleotidase (GMP), EC 3.1.3.5
   GMP + H2O → Guanosine + Phosphate  (cytosol)
   Genes: ABAYE_RS05690 or ABAYE_RS09695

35. Nucleoside triphosphate pyrophosphorylase (xtp), EC 3.6.1.66, 3.6.1.-
   H2O + XTP → H+ + Diphosphate + Xanthosine 5'-phosphate  (cytosol)
   Genes: ABAYE_RS15855

36. Phosphoribosylaminoimidazole carboxylase, EC 4.1.1.21
   5-amino-1-(5-phospho-D-ribosyl)imidazole + CO2 ⇌ 5-amino-1-(5-phospho-D-ribosyl)imidazole-4-carboxylate + H+  (cytosol)
   Genes: ABAYE_RS05590

37. ATPB
   ATP → ADP + Phosphate  (cytosol)
   Genes: ABAYE_RS16400

38. ATAH_1
   Allantoate + H2O + H+ ⇌ (-)-Ureidoglycolate + Urea CH4N2O  (cytosol)
   Genes: ABAYE_RS11590 or ABAYE_RS11835

39. Ureidoglycolate hydrolase, EC 3.5.3.19, 3.5.1.116
   H2O + 2 H+ + (-)-Ureidoglycolate → CO2 + Glyoxylate + 2 Ammonium  (cytosol)
   Genes: ABAYE_RS01170

40. 5'-nucleotidase (dAMP), EC 3.1.3.5, 3.1.3.89
   DAMP + H2O ⇌ Deoxyadenosine + Phosphate  (cytosol)
   Genes: ABAYE_RS05690 or ABAYE_RS09695

41. Deoxyadenosine deaminase, EC 3.5.4.4
   Deoxyadenosine + H2O + H+ ⇌ Deoxyinosine + Ammonium  (cytosol)
   Genes: ABAYE_RS13035 or ABAYE_RS15440

Genes: ABAYE_RS09245, ABAYE_RS14860, ABAYE_RS02090, ABAYE_RS13035, ABAYE_RS15440, ABAYE_RS05690, ABAYE_RS09695, ABAYE_RS16260, ABAYE_RS19265, ABAYE_RS05060, ABAYE_RS15865, ABAYE_RS02080, ABAYE_RS13825, ABAYE_RS17510, ABAYE_RS03000, ABAYE_RS01170, ABAYE_RS15285, ABAYE_RS15295, ABAYE_RS15730, ABAYE_RS06010, ABAYE_RS06015, ABAYE_RS12080, ABAYE_RS19255, ABAYE_RS15855, ABAYE_RS05590, ABAYE_RS16400, ABAYE_RS11590, ABAYE_RS11835

Subsystem: Purine metabolism